MNXR173984: free-methionine (R)-S-oxide reductase

Reaction: H(+) (MNXM1) + L-methionine (R)-S-oxide (MNXM2245) + Red-Thioredoxin (MNXM741336) = Ox-Thioredoxin (MNXM729080) + L-methionine (MNXM738804) + H2O (WATER)
Mass and charge balanced.
EC numbers: 1.8.4.14 (L-methionine (R)-S-oxide reductase)

The same reaction in each source database:
- ModelSEED rxn17272 (free-methionine (R)-S-oxide reductase; 1.8.4.14-RXN.c; FRMsr; L-methionine (R)-S-oxide reductase; L-methionine:thioredoxin-disulfide S-oxidoreductase [L-methionine (R)-S-oxide-forming]; fRMsr; free met-R-(o) reductase): H2O + L-Methionine + Ox-Thioredoxin = L-Methionine (R)-S-oxide + Red-Thioredoxin
